A KEGG ortholog group

Pathways
  Lipopolysaccharide biosynthesis (map00540)
  Metabolic pathways (map01100)

Functional classification
  KEGG Orthology (KO) > Brite Hierarchies > Protein families: metabolism > Lipopolysaccharide biosynthesis proteins
  Lipopolysaccharide biosynthesis proteins > Core region

The ortholog described above: UDP-glucose:(glucosyl)LPS alpha-1,3-glucosyltransferase
KEGG ortholog K03275
Symbol: waaO, rfaI
EC: 2.4.1.-

Genes in model organisms
  Escherichia coli K-12 MG1655: waaO

Cross-references
  COG: COG1442
  CAZy: GT8

References
  Shibayama K et al. Conserved structural regions involved in the catalytic mechanism of Escherichia coli K-12 WaaO (RfaI). J Bacteriol 180:5313-8 (1998) PMID:9765561
  Schnaitman CA and Klena JD. Genetics of lipopolysaccharide biosynthesis in enteric bacteria. Microbiol Rev 57:655-82 (1993) PMID:7504166
